EC 2.4.1.54: undecaprenyl-phosphate mannosyltransferase

Class: Transferases (EC 2.-.-.-) > Glycosyltransferases (EC 2.4.-.-) > Hexosyltransferases (EC 2.4.1.-)
Reaction catalysed:
- di-trans,octa-cis-undecaprenyl phosphate + GDP-alpha-D-mannose = D-mannosyl di-trans,octa-cis-undecaprenyl phosphate + GDP
Rhea reactions: di-trans,octa-cis-undecaprenyl phosphate + GDP-alpha-D-mannose = D-mannosyl di-trans,octa-cis-undecaprenyl phosphate + GDP (RHEA:28118)
Comments:
- Requires phosphatidylglycerol.

Swiss-Prot proteins (1 in 1 organisms):
- Micrococcus luteus (strain ATCC 4698 / DSM 20030 / JCM 1464 / CCM 169 / CCUG 5858 / IAM 1056 / NBRC 3333 / NCIMB 9278 / NCTC 2665 / VKM Ac-2230) (Micrococcus lysodeikticus): Mlut_12000 (C5CBV8)
